Organism: Homo sapiens

Regulation collected from pathway and interaction resources:
ATM (Serine-protein kinase ATM) acts on [this gene product] [SPIKE; PMID 17525332]

Intercellular roles and location: intracellular

Target: SF3B5
Identifier: Q9BWJ5
Protein name: Splicing factor 3B subunit 5